Muscarinic acetylcholine receptor 1 and 3 signaling pathway
Source: PANTHER, through Pathway Commons. Organism: Homo sapiens.
Pathway Commons derived these pairs by rule from the database's reactions. Any PMIDs belong to those reactions, and may not test the pair.

Binary relations derived from the pathway's reactions:
choline affects SLC5A7.
1D-myo-inositol 1,4,5-trisphosphate affects ITPR1 [PMID 13678960, 15343367, 33408296]; ITPR2; ITPR3 [PMID 13678960, 15343367].
diglyceride affects PKN1, PKN2, PKN3; PRKCA, PRKCB, PRKCG, PRKCH, PRKCI, PRKCZ [PMID 13678960]; PRKCD [PMID 11399424, 11749377, 13678960, 16216232, 16678913]; PRKCE [PMID 11749377, 13678960, 16678913]; PRKCQ [PMID 13678960, 15221855, 15343367].
icosanoyl group affects CHRM1, CHRM3, SLC18A3.
GTP(4-) affects PLCB4.
BLNK changes the state of ITPR1 [PMID 1374290, 1376928, 1599430, 1705565, 2011584, 2841328 and 5 more]; PRKCB [PMID 1319997, 1374290, 1376928, 1599430, 1705565, 1708307 and 39 more].
BTK changes the state of ITPR1 [PMID 1374290, 1376928, 1599430, 1705565, 2011584, 2841328 and 10 more]; PRKCB [PMID 1319997, 1374290, 1376928, 1599430, 1705565, 1708307 and 45 more].
CHAT changes the state of SLC18A3 [PMID 1339386, 8071310].
Each of GNA11, GNA14, GNAQ, GNB1, GNB2, GNB3, GNB4, GNB5, GNG10, GNG11, GNG3, GNG4, GNG5, GNG7, GNG8, GNGT2 changes the state of PLCB4.
GRB2 changes the state of ITPR1 [PMID 1374290, 1376928, 1599430, 1705565, 2011584, 2841328 and 10 more]; PRKCB [PMID 1334462, 1374290, 1376928, 1599430, 1705565, 2011584 and 23 more].
Each of PLCB1, PLCB2, PLCB3 changes the state of ITPR1 [PMID 1333955, 1374290, 1376928, 1599430, 1644792, 1705565 and 26 more]; PRKCB [PMID 1319997, 1333955, 1374290, 1376928, 1599430, 1644792 and 60 more].
PLCB4 changes the state of ITPR1 [PMID 1333955, 1644792, 2550068, 2841328, 7612269, 7890667 and 18 more]; PRKCB [PMID 1333955, 1644792, 2550068, 2841328, 7612269, 7890667 and 24 more].
Each of PLCD1, PLCE1, PLCZ1 changes the state of ITPR1 [PMID 1333955, 1644792, 2550068, 2841328, 7890667, 8407970 and 14 more]; PRKCB [PMID 1333955, 1644792, 2550068, 2841328, 7890667, 8387275 and 19 more].
PLCD4 changes the state of ITPR1 [PMID 11413485, 15037625, 15140260, 17429043]; PRKCB.
PLCG1 changes the state of ITPR1 [PMID 1333955, 1644792, 2550068, 2841328, 7612269, 7890667 and 18 more]; PRKCB [PMID 1319997, 1333955, 1644792, 1708307, 2550068, 2558572 and 54 more].
PLCG2 changes the state of ITPR1 [PMID 1333955, 1374290, 1376928, 1599430, 1644792, 1705565 and 26 more]; PRKCB [PMID 1319997, 1333955, 1334462, 1374290, 1376928, 1599430 and 63 more].
Each of PLCL1, SOS2 changes the state of ITPR1, PRKCB.
SOS1 changes the state of ITPR1 [PMID 1374290, 1376928, 1599430, 1705565, 2011584, 2841328 and 10 more]; PRKCB [PMID 1374290, 1376928, 1599430, 1705565, 2011584, 2841328 and 16 more].
Each of PKN1, PKN2, PKN3, PRKCB, PRKCD, PRKCE, PRKCG, PRKCH, PRKCI, PRKCQ, PRKCZ controls phosphorylation of GRIN1, GRIN2A, GRIN2B, GRIN2C, GRIN2D, GRIN3A.
PRKCA controls phosphorylation of GRIN1, GRIN2C, GRIN2D, GRIN3A; GRIN2A [PMID 23503100, 24719451, 34252035]; GRIN2B [PMID 11306676, 22179603, 34252035].
acetyl-CoA is consumed under control of CHAT.
choline is consumed under control of CHAT [PMID 1339386, 10861222].
1-phosphatidyl-1D-myo-inositol 4,5-bisphosphate is consumed under control of BLNK, BTK, GRB2, SOS1, SOS2; PLCB1 [PMID 11672421, 11752597, 15219998, 15343367, 17376402]; PLCB2 [PMID 1644792, 11672421, 11752597, 15219998, 15343367, 17376402]; PLCB3, PLCB4 [PMID 1644792, 2167438, 7607669, 7612006, 7633416, 7789993 and 21 more]; PLCD1 [PMID 1644792, 2167438, 7607669, 7612006, 7633416, 7789993 and 17 more]; PLCD4, PLCE1, PLCL1, PLCZ1 [PMID 1644792, 2167438, 7607669, 7612006, 7633416, 7789993 and 16 more]; PLCG1 [PMID 1644792, 2167438, 7486687, 7607669, 7612006, 7633416 and 27 more]; PLCG2 [PMID 1644792, 2167438, 7607669, 7612006, 7633416, 7789993 and 26 more].
icosanoyl group is consumed under control of ACHE, BCHE.
Each of acetyl-CoA, choline is used to produce icosanoyl group.
1-phosphatidyl-1D-myo-inositol 4,5-bisphosphate is used to produce 1D-myo-inositol 1,4,5-trisphosphate [PMID 7486687, 10579907, 11399424, 11672421, 11752597, 13678960 and 5 more]; diglyceride [PMID 1644792, 2167438, 7486687, 7607669, 7612006, 7633416 and 28 more].
icosanoyl group is used to produce acetyl-CoA, choline.
ACHE controls production of acetyl-CoA; choline [PMID 1517212, 1748670, 11053835, 11283752, 18457821].
BCHE controls production of acetyl-CoA; choline [PMID 1748670, 11053835, 18457821].
BLNK controls production of 1D-myo-inositol 1,4,5-trisphosphate [PMID 1319997, 1708307, 2558572, 3144974, 8125934, 8316840 and 20 more]; diglyceride.
BTK controls production of 1D-myo-inositol 1,4,5-trisphosphate [PMID 1319997, 1708307, 2558572, 3144974, 8125934, 8316840 and 20 more]; diglyceride [PMID 7612269, 8034732, 11048639, 11118617, 11395409].
CHAT controls production of icosanoyl group.
GRB2 controls production of 1D-myo-inositol 1,4,5-trisphosphate; diglyceride [PMID 1334462, 2196173, 7612269, 8034732, 11048639, 11118617 and 2 more].
Each of PLCB1, PLCB2 controls production of 1D-myo-inositol 1,4,5-trisphosphate [PMID 1319997, 1328213, 1708307, 2558572, 3144974, 7683662 and 35 more]; diglyceride [PMID 7612269, 8034732, 11048639, 11118617, 11395409, 11672421 and 4 more].
PLCB3 controls production of 1D-myo-inositol 1,4,5-trisphosphate [PMID 1319997, 1328213, 1708307, 2558572, 3144974, 7683662 and 35 more]; diglyceride [PMID 1644792, 2167438, 7607669, 7612006, 7612269, 7633416 and 25 more].
PLCB4 controls production of 1D-myo-inositol 1,4,5-trisphosphate [PMID 11672421, 11752597, 15219998, 15343367, 17376402]; diglyceride [PMID 1644792, 2167438, 7607669, 7612006, 7612269, 7633416 and 25 more].
Each of PLCD1, PLCD4, PLCE1, PLCL1, PLCZ1 controls production of 1D-myo-inositol 1,4,5-trisphosphate; diglyceride [PMID 1644792, 2167438, 7607669, 7612006, 7633416, 7789993 and 16 more].
PLCG1 controls production of 1D-myo-inositol 1,4,5-trisphosphate [PMID 1319997, 1708307, 2558572, 3144974, 7486687, 8050374 and 34 more]; diglyceride [PMID 1644792, 2167438, 7486687, 7607669, 7612006, 7612269 and 31 more].
PLCG2 controls production of 1D-myo-inositol 1,4,5-trisphosphate [PMID 1319997, 1708307, 2558572, 3144974, 8125934, 8316840 and 28 more]; diglyceride [PMID 1334462, 1644792, 2167438, 2196173, 7607669, 7612006 and 31 more].
SOS1 controls production of 1D-myo-inositol 1,4,5-trisphosphate; diglyceride [PMID 7612269, 8034732, 11048639, 11118617, 11395409].
SOS2 controls production of 1D-myo-inositol 1,4,5-trisphosphate, diglyceride.
acetyl-CoA reacts with choline.
Each of ITPR1, ITPR2, ITPR3 controls transport of the chemical calcium(2+) [PMID 1693919, 11413485, 12471263, 15545263, 16920709, 17429043 and 5 more].
Each of TRPC1, TRPC4, TRPC5 controls transport of the chemical calcium(2+) [PMID 1309948, 2457808, 2844759, 5961668, 6218823, 8107964 and 49 more].
Each of TRPC6, TRPC7 controls transport of the chemical calcium(2+) [PMID 1309948, 2457808, 2844759, 5961668, 6218823, 8107964 and 53 more].
Found in complexes with one another: CHRM1, GNA11.
Found in complexes with one another: CHRM1, GNA14.
Found in complexes with one another: CHRM1, GNAQ.
Found in complexes with one another: CHRM1, GNB1.
Found in complexes with one another: CHRM1, GNB2.
Found in complexes with one another: CHRM1, GNB3.
Found in complexes with one another: CHRM1, GNB4.
Found in complexes with one another: CHRM1, GNB5.
Found in complexes with one another: CHRM1, GNG10.
Found in complexes with one another: CHRM1, GNG11.
Found in complexes with one another: CHRM1, GNG3.
Found in complexes with one another: CHRM1, GNG4.
Found in complexes with one another: CHRM1, GNG5.
Found in complexes with one another: CHRM1, GNG7.
Found in complexes with one another: CHRM1, GNG8.
Found in complexes with one another: CHRM1, GNGT2.
Found in complexes with one another: CHRM3, GNA11.
Found in complexes with one another: CHRM3, GNA14.
Found in complexes with one another: CHRM3, GNAQ.
Found in complexes with one another: CHRM3, GNB1.
Found in complexes with one another: CHRM3, GNB2.
Found in complexes with one another: CHRM3, GNB3.
Found in complexes with one another: CHRM3, GNB4.
Found in complexes with one another: CHRM3, GNB5.
Found in complexes with one another: CHRM3, GNG10.
Found in complexes with one another: CHRM3, GNG11.
Found in complexes with one another: CHRM3, GNG3.
Found in complexes with one another: CHRM3, GNG4.
Found in complexes with one another: CHRM3, GNG5.
Found in complexes with one another: CHRM3, GNG7.
Found in complexes with one another: CHRM3, GNG8.
Found in complexes with one another: CHRM3, GNGT2.

Genes (65): ACHE, BCHE, BLNK, BTK, CHAT, CHRM1, CHRM3, GNA11, GNA14, GNAQ, GNB1, GNB2, GNB3, GNB4, GNB5, GNG10, GNG11, GNG3, GNG4, GNG5, GNG7, GNG8, GNGT2, GRB2, GRIN1, GRIN2A, GRIN2B, GRIN2C, GRIN2D, GRIN3A, ITPR1, ITPR2, ITPR3, PKN1, PKN2, PKN3, PLCB1, PLCB2, PLCB3, PLCB4, PLCD1, PLCD4, PLCE1, PLCG1, PLCG2, PLCL1, PLCZ1, PRKCA, PRKCB, PRKCD, PRKCE, PRKCG, PRKCH, PRKCI, PRKCQ, PRKCZ, SLC18A3, SLC5A7, SOS1, SOS2, TRPC1, TRPC4, TRPC5, TRPC6, TRPC7
Small molecules (8): 1-phosphatidyl-1D-myo-inositol 4,5-bisphosphate; 1D-myo-inositol 1,4,5-trisphosphate; GTP(4-); acetyl-CoA; calcium(2+); choline; diglyceride; icosanoyl group